MNXR114063: acetyl-CoA:thienamycin N-acetyltransferase

Reaction: acetyl-CoA + Thienamycin = N-Acetylthienamycin + CoA
Mass and charge balanced.
Compounds:
- acetyl-CoA (MNXM1104266; chebi:57288), C23H34N7O17P3S, charge -4, SMILES CC(=O)SCCNC(=O)CCNC(=O)[C@H](O)C(C)(C)COP(=O)([O-])OP(=O)([O-])OC[C@H]1O[C@@H](N2C=NC3=C2N=CN=C3N)[C@H](O)[C@@H]1OP(=O)([O-])[O-]
- Thienamycin (MNXM86970; chebi:9542), C11H16N2O4S, charge 0, SMILES C[C@@H](O)[C@H]1C(=O)N2C(C(=O)O)=C(SCCN)C[C@H]12
- N-Acetylthienamycin (MNXM52376; chebi:81044), C13H18N2O5S, charge 0, SMILES CC(=O)NCCSC1=C(C(=O)O)N2C(=O)[C@H]([C@@H](C)O)[C@H]2C1
- CoA (MNXM727276; chebi:57287), C21H32N7O16P3S, charge -4, SMILES CC(C)(COP(=O)([O-])OP(=O)([O-])OC[C@H]1O[C@@H](N2C=NC3=C2N=CN=C3N)[C@H](O)[C@@H]1OP(=O)([O-])[O-])[C@@H](O)C(=O)NCCC(=O)NCCS
EC numbers: 2.3.1.-

The same reaction in each source database:
- KEGG R10745 (acetyl-CoA:thienamycin N-acetyltransferase): Acetyl-CoA + Thienamycin <=> CoA + N-Acetylthienamycin
- ModelSEED rxn40476 (acetyl-CoA:thienamycin N-acetyltransferase): Acetyl-CoA + Thienamycin = CoA + H+ + N-Acetylthienamycin
